Ligand: RIPK1 inhibitor 22b
Type: synthetic organic

Targets:
1. AXL receptor tyrosine kinase [AXL] (inhibitor, inhibition; pIC50 7.5; human; PMID 30480444)
2. discoidin domain receptor tyrosine kinase 1 [DDR1] (inhibitor, inhibition; pIC50 7.5; human; PMID 30480444)
3. eukaryotic translation initiation factor 2 alpha kinase 1 [EIF2AK1] (inhibitor, inhibition; pIC50 7.6; human; PMID 30480444)
4. fms related receptor tyrosine kinase 4 [FLT4] (inhibitor, inhibition; pIC50 7.7; human; PMID 30480444)
5. MER proto-oncogene, tyrosine kinase [MERTK] (inhibitor, inhibition; pIC50 7.5; human; PMID 30480444)
6. mitogen-activated protein kinase kinase kinase kinase 5 [MAP4K5] (inhibitor, inhibition; pIC50 7.4; human; PMID 30480444)
7. neurotrophic receptor tyrosine kinase 1 [NTRK1] (inhibitor, inhibition; pIC50 7.6; human; PMID 30480444)
8. neurotrophic receptor tyrosine kinase 2 [NTRK2] (inhibitor, inhibition; pIC50 8.1; human; PMID 30480444)
9. neurotrophic receptor tyrosine kinase 3 [NTRK3] (inhibitor, inhibition; pIC50 8.1; human; PMID 30480444)
10. receptor interacting serine/threonine kinase 1 [RIPK1] (inhibitor, inhibition; pKd 8.4; human; PMID 30480444)
11. receptor interacting serine/threonine kinase 1 [RIPK1] (inhibitor, inhibition; pIC50 8.0; human; PMID 30480444)
12. receptor interacting serine/threonine kinase 3 [RIPK3] (inhibitor, inhibition; pKd 5.1; human; PMID 30480444)